MNXR149702: YdiB

Reaction: NAD(P) (MNXM137) + shikimate (MNXM602) = NAD(P)H (MNXM162231) + 3-dehydroshikimate (MNXM611)
Not balanced or not checked.
Compounds:
- NAD(P) (MNXM137; metacycM:NAD-P-OR-NOP), C21H25N7O14P2*, charge -1, SMILES [*]O[C@@H]1[C@H](O)[C@@H](COP(=O)([O-])OP(=O)([O-])OC[C@H]2O[C@@H]([N+]3=CC=CC(C(N)=O)=C3)[C@H](O)[C@@H]2O)O[C@H]1N1C=NC2=C(N)N=CN=C21
- shikimate (MNXM602; chebi:36208), C7H9O5, charge -1, SMILES O=C([O-])C1=C[C@@H](O)[C@@H](O)[C@H](O)C1
- NAD(P)H (MNXM162231; metacycM:NADH-P-OR-NOP), C21H26N7O14P2*, charge -2, SMILES [*]O[C@@H]1[C@H](O)[C@@H](COP(=O)([O-])OP(=O)([O-])OC[C@H]2O[C@@H](N3C=CCC(C(N)=O)=C3)[C@H](O)[C@@H]2O)O[C@H]1N1C=NC2=C1N=CN=C2N
- 3-dehydroshikimate (MNXM611; chebi:16630), C7H7O5, charge -1, SMILES O=C([O-])C1=CC(=O)[C@@H](O)[C@H](O)C1
EC numbers: 1.1.1.282 (quinate/shikimate dehydrogenase [NAD(P)(+)])

The same reaction in each source database:
- MetaCyc RXN-11174: shikimate + NAD(P)+ => 3-dehydroshikimate + NAD(P)H + H+
- ModelSEED rxn24538 (YdiB; L-quinate:NAD(P)+ 3-oxidoreductase; RXN-7968.c; quinate/shikimate dehydrogenase): Shikimate + NAD-P-OR-NOP = H+ + 3-Dehydroshikimate + NADH-P-OR-NOP
